Relations of Homo sapiens DES in Comparative Toxicogenomics Database, through Pathway Commons
This database curates links between chemicals and genes. Its gene-to-gene pairs are inferred by rule, often only because both genes are linked to the same chemical, so the cited papers may not show a direct effect.

DES has its expression controlled by PTGS2 [PMID 18089846].
DES is affected by 17beta-estradiol [PMID 18692832, 20823114]; 3,3',5,5'-tetrabromobisphenol A [PMID 31675489]; 3-cyanoalanine [PMID 28157488]; 5-azacytidine [PMID 18037191, 20823114]; Cuprizon [PMID 34122009]; Resveratrol [PMID 23557933]; Selenium [PMID 19244175]; Vitamin E [PMID 19244175]; all-trans-retinoic acid [PMID 17069765, 33167477, 34742744]; artesunate [PMID 30551460]; benzo[a]pyrene [PMID 27901495, 32234424]; bisphenol A [PMID 20219716, 29605410, 33376534, 37567409]; boric acid [PMID 25637568]; bucladesine [PMID 20823114]; celecoxib [PMID 18089846]; clothianidin [PMID 31626844]; desferrioxamine B [PMID 30551460]; diallyl trisulfide [PMID 28157488]; dioxygen [PMID 28157488]; doxorubicin [PMID 28940058, 29803840, 30031762]; etoposide [PMID 29397400]; hydrogen peroxide [PMID 21179406]; medroxyprogesterone acetate [PMID 20823114]; methotrexate [PMID 8667468]; nickel atom [PMID 24768652, 25583101].
DES is affected by progesterone [PMID 18070364, 18692832]; sulforaphane; sunitinib [PMID 31533062]; triphenyltin analog [PMID 31634547]; valproic acid [PMID 29154799].